Arabidopsis thaliana: enzymatic reactions outside pathways, EC 2.3 (part 2 of 2)

Source: AraCyc

Reactions (part 2 of 2):
- an L-arginyl-[tRNAArg] + an N-terminal 3-sulfino-L-alanyl-[protein] => a tRNAArg + an N-terminal L-arginiyl-3-sulfino-L-alanyl-[protein] + H+ (EC 2.3.2.8; RXN-17890)
   enzyme: arginyltransferase, encoded by AT5G05700, AT3G11240
- a (3R)-3-hydroxyacyl-CoA + a poly[(R)-3-hydroxyalkanoate] => a poly[(R)-3-hydroxyalkanoate] + coenzyme A (EC 2.3.1.304; RXN-21039)
   enzyme: poly[(R)-3-hydroxyalkanoate] polymerase, encoded by AT2G29900
- acetyl-CoA + deacetyl-cucurbitacin C => cucurbitacin C + coenzyme A (EC 2.3.1; RXN-23684)
   enzyme: enzyme, encoded by AT1G24420, AT4G15400, AT3G30280, AT5G47950, AT3G26040, AT4G15390, AT5G47980
- acetyl-CoA + a [β-tubulin]-L-lysine => a [β-tubulin]-N6-acetyl-L-lysine + coenzyme A + H+ (EC 2.3.1.309; RXN-22632)
   enzyme: [beta-tubulin]-L-lysine N-acetyltransferase, encoded by AT5G11340
- acetyl-CoA + an N-terminal-L-methionyl-L-tyrosyl-[protein] => an N-terminal Nα-acetyl-L-methionyl-L-tyrosyl-[protein] + coenzyme A + H+ (EC 2.3.1.256, 2.3.1.258; RXN-17858)
   enzyme: N-terminal methionine N(alpha)-acetyltransferase NatC, encoded by AT2G38130, AT2G11000
- 1-O-sinapoyl-β-D-glucose + choline => O-sinapoylcholine + D-glucopyranose (EC 2.3.1.91; 2.3.1.91-RXN)
   enzyme: sinapoylglucose:choline-O-sinapoyltransferase, encoded by AT5G09640
- D-glucarate + chlorogenate => 2-O-caffeoylglucarate + L-quinate (EC 2.3.1.98; 2.3.1.98-RXN)
   enzyme: GDSL esterase/lipase At5g03980, encoded by AT5G03980
- an L-arginyl-[tRNAArg] + an N-terminal 3-sulfo-L-alanyl-[protein] => a tRNAArg + an N-terminal L-arginiyl-3-sulfo-L-alanyl-[protein] + H+ (EC 2.3.2.8; RXN-17891)
   enzyme: arginyltransferase, encoded by AT5G05700, AT3G11240
- bisdemalonylsalvianin + malonyl-CoA => coenzyme A + monodemalonylsalvianin (EC 2.3.1.172; 2.3.1.172-RXN)
   enzyme: anthocyanin 5-O-glucoside 6'''-O-malonyltransferase, encoded by AT3G29590
- a very long chain fatty acyl-CoA + a sphingoid base => a very-long-chain ceramide + coenzyme A + H+ (EC 2.3.1.297; RXN-20364)
   enzyme: very-long-chain ceramide synthase, encoded by AT1G13580, AT1G26200, AT3G25540
- a [glycerolipid]-γ-linolenate + coenzyme A => γ-linolenoyl-CoA + a glycerolipid (EC 2.3.1.23; RXN-16043)
   enzyme: lysophospholipid γ-linolenoyltransferase, encoded by LPLAT1 (AT1G12640); evidence: PMID 18154737, 22233193, 24189065. Note: Acyl-CoA:lysophospholipid acyltransferase (LPLAT) enzymes have central roles in acyl editing of phospholipids. These enzymes catalyze acyl exchange between acyl-CoA and position sn-2 of several phospholipids. The LPLAT1 gene of Arabidopsis thaliana encodes an enzyme that interacts with several phopholipids, including sn-phosphatidylcholin (PC), phosphatidylethanolamine (PE), and phosphatidylserine (PS) [PMID 18154737]. It can also interact with phosphatidylglycerol (PG) in vitro [PMID 22233193]. In the forward reaction the enzyme incorporates acyl-CoAs into lysophospholipids, where they are often subject to further desaturation. In the reverse direction the enzyme releases the polyunsaturated acyl-CoAs, enabling their incorporation into diacylglycerol and triacylglycerol via the Kennedy pathway. The forward reaction involves the breaking of a thioester bond and forming an oxygen ester, and is strongly exothermic. Thus equilibrium of the LPCAT reaction favors the forward direction, and the reverse reaction requires that the pool sizes of acyl-CoAs is very small. The LPLAT1 gene of Arabidopsis thaliana was cloned and expressed in yeast and characterized biochemically in microsomal preparations of the cells [PMID 24189065]. In the forward direction the enzyme showed a preference for C18-unsaturated acyl-CoAs, and was able to acylate both sn positions of PC, with a preference for the sn-2 position. When acting in the reverse direction, the enzyme had similar activity with sn-2-bound oleoyl, linoleoyl, and linolenoyl groups. It catalyzed the removal of a ricinoleoyl group 4–6-fold faster [PMID 24189065].
- cerotoyl-CoA + sphinganine => N-(hexacosanoyl)-sphinganine + coenzyme A + H+ (EC 2.3.1.297; RXN-20372)
   enzyme: very-long-chain ceramide synthase, encoded by AT1G13580, AT3G25540
- (E)-4-coumaroyl-CoA + agmatine => H+ + coenzyme A + 4-coumaroylagmatine (EC 2.3.1.64; AGMATINE-N4-COUMAROYLTRANSFERASE-RXN)
   enzyme: agmatine N(4)-coumaroyltransferase, encoded by AT3G29636, AT3G29720, AT3G29690, AT3G29680, AT5G61160, AT3G29635
- ethanol + acetyl-CoA => ethyl acetate + coenzyme A (EC 2.3.1.268; RXN-12363)
   enzyme: ethanol O-acetyltransferase, encoded by AT1G27620, AT2G40230
- cinnamyl alcohol + acetyl-CoA <=> cinnamyl acetate + coenzyme A (EC 2.3.1.224; RXN-14454)
   enzyme: acetyl-CoA-benzylalcohol acetyltransferase, encoded by AT1G32910, AT1G78990, AT1G31490, AT5G16410
- an N-terminal-L-methionyl-L-glutaminyl-[protein] + acetyl-CoA => an N-terminal Nα-acetyl-L-methionyl-L-glutaminyl-[protein] + coenzyme A + H+ (EC 2.3.1.254; RXN-17851)
   enzyme: N-terminal methionine N(alpha)-acetyltransferase NatB, encoded by AT1G03150, AT4G37580, AT2G30090
- a 1,2-diacyl-sn-glycerol + a phospholipid => a triacyl-sn-glycerol + a lyso-phospholipid (EC 2.3.1.158; 2.3.1.158-RXN)
   enzyme: phospholipid:diacylglycerol acyltransferase, encoded by AT1G04010, AT3G44830
   enzyme: phospholipid:diacylglycerol acyltransferase, encoded by AT5G13640; evidence: PMID 15247387. Note: The Arabidopsis PDAT can use different phospholipids as acyl donor, with acyl groups of 10-22 carbon chain length at either sn- positions. Acyl group at the sn-2 position of phosphatidylcholine is however used three times greater than at the sn-1 position. The highest activity is with acyl groups having multiple double bonds, epoxy or hydroxy groups. Among the tested, the enzyme activity was highest with ricinoleoyl. 18:0- and 22:1-acyl groups gave the lowest enzyme activity. Among different phospholipid species, higher activity is with phosphatidylethanolamine than with phosphatidate or phosphatidylcholine [PMID 15247387].
- an N-terminal-L-methionyl-L-isoleucyl-[protein] + acetyl-CoA => an N-terminal Nα-acetyl-L-methionyl-L-isoleucyl-[protein] + coenzyme A + H+ (EC 2.3.1.256; RXN-17855)
   enzyme: N-terminal methionine N(alpha)-acetyltransferase NatC, encoded by AT2G38130, AT2G11000
- acetyl-CoA + a 2-arylethylamine => coenzyme A + an N-acetyl-2-arylethylamine + H+ (EC 2.3.1.87; ARALKYLAMINE-N-ACETYLTRANSFERASE-RXN)
   enzyme: aralkylamine N-acetyltransferase, encoded by AT1G26220, AT1G32070
- a [HECT-type E3 ubiquitin transferase]-S-ubiquitinyl-L-cysteine + a [protein]-L-lysine => a [HECT-type E3 ubiquitin transferase]-L-cysteine + a [protein]-N6-monoubiquitinyl-L-lysine + H+ (EC 2.3.2.26; RXN-15560)
   enzyme: HECT-type E3 ubiquitin transferase, encoded by AT3G53090, AT3G17205, AT4G38600, AT4G12570, AT4G06536, AT3G26100, AT1G55860, AT1G70320, AT5G02880
- an [E2 ubiquitin-conjugating enzyme]-S-ubiquitinyl-L-cysteine + a [HECT-type E3 ubiquitin transferase]-L-cysteine => an [E2 ubiquitin-conjugating enzyme]-L-cysteine + a [HECT-type E3 ubiquitin transferase]-S-ubiquitinyl-L-cysteine (EC 2.3.2.26; RXN-15559)
   enzyme: HECT-type E3 ubiquitin transferase, encoded by AT3G53090, AT3G17205, AT4G38600, AT4G12570, AT4G06536, AT3G26100, AT1G55860, AT1G70320, AT5G02880
- lignoceroyl-CoA + sphinganine => N-(tetracosanoyl)-sphinganine + coenzyme A + H+ (EC 2.3.1.297; RXN-20371)
   enzyme: very-long-chain ceramide synthase, encoded by AT1G13580, AT3G25540
- docosanoyl-CoA + sphinganine => N-(docosanoyl)-sphinganine + coenzyme A + H+ (EC 2.3.1.297; RXN-20369)
   enzyme: very-long-chain ceramide synthase, encoded by AT1G13580, AT3G25540
- a long-chain acyl-CoA + a long-chain alcohol => coenzyme A + a long-chain alcohol--long-chain acyl wax ester (EC 2.3.1.75; 2.3.1.75-RXN)
   enzyme: long-chain-alcohol O-fatty-acyltransferase, encoded by AT5G51420, AT2G38995, AT5G55370, AT5G22490, AT5G53380, AT5G16350, AT5G12420, AT3G49200, AT1G72110, AT1G34500, AT5G55340, AT3G49190, AT2G43255, AT3G49210, AT5G55360, AT5G55320, AT5G55330, AT5G53390, AT3G51970, AT5G55350, AT1G34490, AT1G34520, AT5G55380
   enzyme: Wax ester synthase/diacylglycerol acyltransferase 1, encoded by WSD1 (AT5G37300); located in endoplasmic reticulum membrane; evidence: PMID 18621978, 17376164. Note: Palmitoyl (16:0-acyl) is the dominant acyl moiety found in Arabidopsis cuticular wax esters. The chain lengths of esterified alcohols are between C20 and C32[PMID 17376164]. The WS cDNA was expressed in E. coli. In vitro assay with the recombinant protein indicated it is a bifunctional enzyme. The wax ester synthase (WS) activity was demonstrated with substrates palmitoyl-CoA and 1-octadecanol (a C18 alcohol). The diacylglycerol acyltransferase (DGAT) activity was demonstrated with substrates palmitoyl-CoA and 1,2-dipalmitoyl-glycerol. However, the recombinant enzyme has a ratio of 10.9 between its WS and DGAT activities. The WS cDNA was also ectopically expressed in yeast. Transgenic yeast cells produced wax esters when supplemented with palmitate with either octadecanol (C18), tetracosanol (C24) or octacosanol (C28).
- acetyl-CoA + an alcohol => an acetyl ester + coenzyme A (EC 2.3.1.84; ALCOHOL-O-ACETYLTRANSFERASE-RXN)
   enzyme: alcohol O-acetyltransferase, encoded by AT1G32910, AT1G78990, AT1G31490, AT5G16410
- stemmadenine + acetyl-CoA => stemmadenine acetate + coenzyme A (EC 2.3.1.323; RXN-19971)
   enzyme: stemmadenine O-acetyltransferase, encoded by AT1G24430
- an L-arginyl-[tRNAArg] + an N-terminal L-aspartyl-[protein] => a tRNAArg + an N-terminal L-arginiyl-L-aspartyl-[protein] + H+ (EC 2.3.2.8; RXN-17889)
   enzyme: arginyltransferase, encoded by AT5G05700, AT3G11240
- sinapoyl-CoA + spermidine <=> coenzyme A + N1,N8-bis(sinapoyl)-spermidine + H+ (EC 2.3.1.248; RXN-16472)
   enzyme: spermidine disinapoyl transferase, encoded by AT2G23510, AT5G07080, AT1G28680
- a very long chain fatty acyl-CoA + a phytosphingosine => a very-long-chain phytoceramide + coenzyme A + H+ (EC 2.3.1.297; RXN3O-328)
   enzyme: very-long-chain ceramide synthase, encoded by AT1G13580, AT3G25540
- an ω-(methylsulfanyl)-2-oxoalkanoate + acetyl-CoA + H2O <=> a 2-[(ω-methylsulfanyl)alkyl]malate + coenzyme A + H+ (EC 2.3.3.17; RXN-18197)
   enzyme: methylthioalkylmalate synthase, encoded by MAM3 (AT5G23020); located in chloroplast; evidence: PMID 17369439, 0012432038. Note: 2-isopropylmalate synthase is the first committed enzyme in leucine biosynthesis. It is the branch point of leucine biosynthesis and the other two branched chain amino acid biosynthesis. The enzyme is feedback inhibited by the end product leucine. The Arabidopsis genome contains four highly homologous genes coding for 2-isopropylmalate synthase. Two of them, IMS2 (AT5G23020) and IMS3 (AT5G23010) have been shown to functionally complement an E. coli mutant strain of 2-isopropylmalate synthase. IMS1 (AT1G74040), IMS2 and IMS3 have overlapping yet distinct expression patterns. IMS1 is expressed at low levels in roots, leaves, stems and flowers. IMS2 is expressed at high levels in roots, leaves and stems, but low levels in flowers. IMS3 is also expressed at high levels in roots, leaves and stems but is absent in flowers. The enzymes have not been purified or biochemically characterized.
   enzyme: AT5G23010.2, encoded by MAM1 (AT5G23010.1)
- (E)-4-coumaroyl-CoA + spermidine <=> coenzyme A + N1,N8-bis(coumaroyl)-spermidine + H+ (EC 2.3.1.249; RXN-16473)
   enzyme: spermidine dicoumaroyl transferase, encoded by AT2G25150
- α-D-glucosaminide-[heparan sulfate] + acetyl-CoA => N-acetyl-α-D-glucosaminide-[heparan sulfate] + coenzyme A (EC 2.3.1.78; 2.3.1.78-RXN)
   enzyme: heparan-alpha-glucosaminide N-acetyltransferase, encoded by AT5G27730, AT5G47900
- a [protein]-N6-acetyl-L-lysine + NAD+ + H2O => a [protein]-L-lysine + 2''-O-acetyl-ADP-ribose + nicotinamide (EC 2.3.1.286; RXN0-7078)
   enzyme: protein acetyllysine N-acetyltransferase, encoded by AT5G09230, AT5G55760
- an N-terminal-L-methionyl-L-glutamyl-[protein] + acetyl-CoA => an N-terminal Nα-acetyl-L-methionyl-L-glutamyl-[protein] + coenzyme A + H+ (EC 2.3.1.254; RXN-17853)
   enzyme: N-terminal methionine N(alpha)-acetyltransferase NatB, encoded by AT1G03150, AT4G37580, AT2G30090
- sn-glycerol 3-phosphate + an acyl-[acyl-carrier protein] <=> a soluble [acyl-carrier protein] + a 1-acyl-sn-glycerol 3-phosphate (EC 2.3.1.15; GLYCEROL-3-P-ACYLTRANSFER-RXN)
   enzyme: glycerol-3-phosphate O-acyltransferase, encoded by GPAT8 (AT4G00400); evidence: PMID 12897259. Note: Glycerol-3-phosphate acyltransferase (GPAT) catalyzes the acylation reaction at the sn-1 position of glycerol 3-phosphate. The plant cell contains three types of GPAT, which are located in the chloroplasts, mitochondria and cytoplasm. The enzyme in chloroplasts is soluble and uses acyl-(acyl-carrier protein) as the acyl donor, whereas the enzymes in the mitochondria and the cytoplasm are bound to membranes and use acyl-CoA as the acyl donor [PMID 7678766, 9370311]. Eight GPAT genes have been identified in Arabidopsis [PMID 12897259]. GPAT1 was shown to encode a mitochondrial enzyme [PMID 12897259]. GPAT4, GPAT5 and GPAT8 were shown to be essential for cutin biosynthesis [PMID 17259262, 17991776]. GPAT2, GPAT3, GPAT6 and GPAT7 have not been characterized yet. Double knockouts gpat4/gpat8 were strongly reduced in cutin and were less resistant to desiccation and to infection by fungus. They also showed striking defects in stomata structure. Overexpression of GPAT4 or GPAT8 in Arabidopsis increased the content of C16 and C18 cutin monomers in leaves and stems by 80%.
   enzyme: glycerol-3-phosphate acyltransferase, encoded by ATS1 (AT1G32200); located in chloroplast stroma
- sinapoyl-CoA + 16-hydroxypalmitate <=> coenzyme A + 16-sinapoyloxypalmitate (EC 2.3.1.188; RXN-13728)
   enzyme: omega-hydroxypalmitate O-feruloyl transferase, encoded by AT5G63560
   enzyme: omega-hydroxypalmitate O-sinapoyl transferase, encoded by AT3G48720; evidence: PMID 22158675, 16289150. Note: DCF (Deficient in Cutin Ferulate) is a hydroxycinnamoyl transferase that plays a role in cutin biosynthesis. This cytosolic enzyme is a member of the large BAHD family of acyl-CoA-dependent acyl-transferases. Not surprisingly, its transcripts are expressed in the epidermal cells of aerial tissues where it participates in the production of aliphatic monomomers of the protective cuticle in Arabidopsis thaliana. Enzymatic activity and cell wall composition assays using dcf mutant plants suggests that the main function of this enzyme is to produce 16-feruloyloxypalmitate [PMID 22158675]. The specificity of this enzyme was measured in vitro using purfied His-tagged DCF expressed in E.coli. The enzyme, using feruloyl-CoA, was most active on 16-hydroxypalmitate. It showed moderate activity with other ω-hydroxy fatty acids of comparable length, namely, 15-hydroxypentadecanoate and 17-hydroxy-hepadecanoic acid [PMID 22158675], however, these odd-numbered acids have not been observed in Arabidopsis thaliana cutin or suberin [PMID 16289150] and are unlikely to be physiologically relevant. In addition, DCF showed little or no activity with longer chain (C20 and C22) and shorter chain (C12) ω-hydroxy fatty acids, as well as with other fatty acids, monolignols, and shikimic acid [PMID 22158675]. Its activity with different hydroxycinnamate-CoA acyl donors demonstrated that DCF prefers sinapoyl-CoA to feruloyl-CoA, however, 16-feruloyloxypalmitate appears to be the most biologically relevant product in cutin. Aliphatic esters that contain p-coumarate have also been found in Arabidopsis cuticles, however, the low in vitro activity of DCF with 4-coumaroyl-CoA suggests that a different enzyme likely catalyzes the formation of these compounds in vivo [PMID 22158675]. Interestingly, despite the 90% loss of ferulate from the leaves of dcf mutants, these plants appeared normal when evaluated for several cutin-related phenotypes including cuticle permeability, response to bacterial or necrotrophic fungal pathogens, and susceptibility to herbivore feeding, leaving open the question of how DCF may contribute to growth, development, abiotic stress tolerance, and defense in Arabidopsis [PMID 22158675].
   enzyme: Omega-hydroxypalmitate O-feruloyl transferase, encoded by AT5G41040; evidence: PMID 19846769, 19759341. Note: RWP1 (Reduced levels of Wall-bound Phenolics 1) is a hydroxycinnamoyl transferase that plays a role in suberin biosynthesis [PMID 19846769]. It has also been called HHT (Hydroxycinnamoyl- CoA:ω-hydroxyacid O-Hydroxycinnamoyltransferase) [PMID 19846769] and ASFT (Aliphatic Suberin Feruloyl-Transferase) [PMID 19759341] based on its activity. This enzyme is a member of the large BAHD family of acyl-CoA-dependent acyl-transferases. Enzymatic activity and root and seed suberin composition assays using rwp1 mutant plants suggest that the main function of this enzyme is to produce the 16-feruloyloxypalmitate component of aromatic suberin [PMID 19846769]. The likely function of this enzyme in suberin biosynthesis is further supported by the evidence that its transcripts are expressed in suberized portions of the plant [PMID 19759341]. The specificity of this enzyme was measured in vitro using purfied His-tagged RWP1/HHT/ASFT expressed in E.coli. The enzyme, using feruloyl-CoA, was most active on 16-hydroxypalmitate, but also showed a low level of actitivity against a few primary alcohols, including 1-heptanol and 1-octanol [PMID 19846769]. In addition, its activity with different hydroxycinnamate-CoA acyl donors demonstrated that RWP1/HHT/ASFT prefers feruloyl-CoA, but it can also use 4-coumaroyl-CoA with a four-fold reduction in activity. This latter activity may not be biologically relevant because rwp1 mutants do not show an altered level of p-coumarate in their suberin [PMID 19846769]. Plants with a mutation in RWP1/HHT/ASFT show increased permeability to salt in their roots and seed coats, consistent with their loss of suberin's protective features. Consequently, the mutant seeds are more sensitive to salt during germination [PMID 19846769].
- acetyl-CoA + CMP-N-acetyl-β-neuraminate => CMP-N-acetyl--9-O-acetyl-β-neuraminate + coenzyme A (EC 2.3.1.45; RXN-7864)
   enzyme: N-acetylneuraminate 9-O-acetyltransferase, encoded by AT2G34410, AT5G46340, AT2G38320, AT1G29890, AT2G37720, AT5G64020, AT5G01620, AT3G06550
- a hexanoyl-[acp] + 7 malonyl-CoA + 5 H+ => norsolorinate anthrone + a soluble [acyl-carrier protein] + 7 coenzyme A + 7 CO2 + 2 H2O (EC 2.3.1.221; RXN-9479)
   enzyme: noranthrone synthase, encoded by AT1G30545, AT1G45231, AT1G30550
- a flavonol-3-O-β-D-glucoside + malonyl-CoA + H+ => a flavonol 3-O-(6-O-malonyl-β-D-glucoside) + coenzyme A (EC 2.3.1.116; 2.3.1.116-RXN)
   enzyme: flavonol-3-O-beta-glucoside O-malonyltransferase, encoded by AT5G39090, AT5G39080
   enzyme: Phenolic glucoside malonyltransferase 1, encoded by AT5G39050; evidence: PMID 20626660. Note: PMaT1 is a phenolic glucoside malonyltransferase based on the analysis of the metabolic phenotype of a pmat1 mutant as well as in vitro assays [PMID 20626660]. In these assays, PMaT1 showed high activity with 2-naphthol glucoside (100%) and slightly higher activity with kaempferol 7-O-glucoside (108%) (with a Km of 31 µM and a kcat of 33 sec^-1). It showed less activity with 1-naphthol glucoside (78%), kaempferol-3-glucoside (68%), and daidzin (42%). Very low activity was observed using 4-methylumbelliferyl glucoside (13%) or scopolin (8%) as the substrate. And, no activity could be detected against kaempferol 3,7-O-diglucoside, salicylate 2-O-β-D-glucoside, or phlorizin [PMID 20626660]. Additional kinetic details are provided with individual reactions below. The activty profile and substrate specificity of PMaT1 differed from that observed with the related PMaT2 enzyme [PMID 20626660]. In Arabidopsis, phenolic xenobiotics such as naphthols are regularly glucosylated in order to help detoxify them. They may then be exported from the cell as glucosides. However, malonyltranferases, such as PMaT1 can further modify these compounds. If this directs them for storage in the vacuole, it would be expected to serve as a protective modification, however, it appears that germinating seeds over-expressing PMAT1 are more sentive to 2-naphthol, perhaps due to a build-up of 2-naphthol 6'-O-malonylglucoside in the cytosol. Therefore the role of PMaT1-mediated xenobiotic glucoside malonylation in plant growth requires further investigation. It is also possible that PMaT1 could act on endogenous phenolic glucosides found in Arabidopsis. [PMID 20626660].
- an N-terminal-L-methionyl-L-asparaginyl-[protein] + acetyl-CoA => an N-terminal-Nα-acetyl-L-methionyl-L-asparaginyl-[protein] + coenzyme A + H+ (EC 2.3.1.254; RXN-17850)
   enzyme: N-terminal methionine N(alpha)-acetyltransferase NatB, encoded by AT1G03150, AT4G37580, AT2G30090
- a 2-acylglycerol + an acyl-CoA => a 1,2-diglyceride + coenzyme A (EC 2.3.1.22; 2-ACYLGLYCEROL-O-ACYLTRANSFERASE-RXN)
   enzyme: 2-acylglycerol O-acyltransferase, encoded by AT3G55180, AT3G55190, AT2G39410, AT5G19290, AT2G39400, AT2G47630, AT1G52760, AT3G62860, AT5G16120, AT2G39420
- oleoyl-CoA + malonyl-CoA + H+ => (11Z)-3-oxoicosa-11-enoyl-CoA + CO2 + coenzyme A (EC 2.3.1.199; RXN-13322)
   enzyme: 3-oxo-(11Z)-icos-11-enoyl-CoA synthase, encoded by FAE1 (AT4G34520); evidence: PMID 11341960, 7734965, 9263455, 9211877, 16765910, 16449229, 12135493. Note: The seeds of Arabidopsis thaliana contain approximately 28% (w/w of total fatty acids) of very-long-chain fatty acids (VLCFAs), and the most common of those is eicosenoate (20:1). VLCFAs are synthesized as acyl-CoAs by the endoplasmic reticulum-localized elongase multiprotein complex [PMID 9263455]. The so-called "condensing enzymes" are components of the elongase complex that catalyze the first reaction of the elongase cycle in which the two carbons that originate from malonyl-CoA are condensed to the growing acyl-CoA moiety [PMID 9211877]. Studies have shown that in yeast two different condensing enzymes participate in the elongase complex, each with different specificity for the length of the acyl moiety. In Arabidopsis thaliana there appear to be even more enzymes that fulfil this role. 20 putative genes encoding for such enzymes have been identified [PMID 16765910]. The FAE1 gene from Arabidopsis thaliana encodes a seed-specific elongase condensing enzyme that acts in conjunction with the 3-keto and trans-2,3-enoyl reductases of the elongase system [PMID 16449229]. The enzyme was expressed in Saccharomyces cerevisiae as a His6-N-terminal fusion protein, solubilized, and purified to near homogeneity [PMID 12135493]. The enzyme is active on both saturated and mono-unsaturated acyl-CoAs of 16 and 18 carbons, but its preferred substrate is oleoyl-CoA (C18:1), resulting in the production of CPD-14291 (C20:1) at the end of the cycle ((13Z)-docosenoyl-CoA (C22:1) is a minor product) [PMID 9263455, 12135493, 16765910]. Even though FAE1 is not homologous to the G-15115 and G-15116 enzymes from yeast [PMID 7734965], expression of the Arabidopsis gene in yeat rescues the lethality of an G-15115/G-15116 yeast double mutant [PMID 16449229]. Introduction of FAE1 alone into tissues of Arabidopsis and tobacco where significant quantities of VLCFAs are not found naturally was sufficient for the production and accumulation of VLCFAs [PMID 9263455].
- an acyl-CoA + sphingosine => a sphingosine ceramide + coenzyme A + H+ (EC 2.3.1.24; RXN-20352)
   enzyme: sphingosine N-acyltransferase, encoded by AT3G19260
